GalR regulon
Streptococcus sanguinis SK36, RegPrecise 3

Biological process: Galactose utilization
Effector: Galactose
Regulator family: LacI
Regulator locus tag: SSA_1000
Regulog: GalR - Streptococcaceae
Regulator type: Transcription factor
Regulation mode: repressor
Size: 4 genes in 2 operons
Method: comparative genomics reconstruction; positions are relative to the first gene's start codon

Regulated operons:
- galR. Site: TAAGTTTTACTAAACATAT at -85 (score 5.5). Genes: galR (SSA_1000): Galactose utilization transcriptional regulator GalR, LacI family.
- galK-galT-galE. Site: AAAATTTTACTAAATTTAT at -101 (score 6.1). Genes: galK (SSA_1008): Galactokinase (EC 2.7.1.6); galT (SSA_1009): Galactose-1-phosphate uridylyltransferase (EC 2.7.7.10); galE (SSA_1010): UDP-glucose 4-epimerase (EC 5.1.3.2).
